西格列汀通过阻断核因子KB信号通路抑制脂多糖诱导的人牙龈成纤维细胞炎症反应
西格列汀通过阻断核因子-κB信号通路抑制脂多糖诱导的人牙龈成纤维细胞炎症反应. , et al. Hua Xi Kou Qiang Yi Xue Za Zhi. 2021 Apr;39(2):153-163. PMC8055776, F9

Fig 9 Putative mechanism for the role of sitagliptin in LPS-induced NF-κB signaling pathway

Automatic matches of the figure's words to Homo sapiens gene names (unchecked): IRF6, NFKBIA
